Pathway figure: Upregulation of Local Hepcidin Contributes to Iron Accumulation in Alzheimer’s Disease Brains
Paper: Upregulation of Local Hepcidin Contributes to Iron Accumulation in Alzheimer’s Disease Brains. Suman Chaudhary, et al. J Alzheimers Dis. ;82(4):1487-1497. PMC8384696, F6

Caption: Hepcidin-mediated accumulation of iron in AD brains. Accumulation of intracellular oligomeric soluble Aβ and p-tau and extracellular amyloid plaques (1) activates microglia, triggering the release of IL-6 (2). This leads to glial cell activation (3) and the release of additional IL-6 (4). IL-6 binds to its receptors on neurons (5), activating the JAK/STAT pathway (6) [, , , ] and transcriptional activation of hepcidin (7). Increased synthesis and secretion of hepcidin (8) results in downregulation of Fpn (9), accumulation of iron, and upregulation of ferritin (10) []. IL-6-mediated upregulation of hepcidin occurs in glial cells as well and is not limited to neurons as depicted here.
